MR-UBC9-SRC1 complex

Organism: Homo sapiens

Subunits:
Nuclear receptor coactivator 1 (NCOA1, UniProt Q15788), EC 2.3.1.48. Nuclear receptor coactivator that directly binds nuclear receptors and stimulates the transcriptional activities in a hormone-dependent fashion. Involved in the coactivation of different nuclear receptors, such as for steroids (PGR, GR and ER), retinoids (RXRs), thyroid hormone (TRs) and prostanoids (PPARs). Also involved in coactivation mediated by STAT3, STAT5A, STAT5B and STAT6 transcription factors. Displays histone acetyltransferase activity toward H3 and H4; the relevance of such activity remains however unclear. Plays a central role in creating multisubunit coactivator complexes that act via remodeling of chromatin, and possibly acts by participating in both chromatin remodeling and recruitment of general transcription factors. Required with NCOA2 to control energy balance between white and brown adipose tissues. Required for mediating steroid hormone response. Isoform 2 has a higher thyroid hormone-dependent transactivation activity than isoform 1 and isoform 3.
Mineralocorticoid receptor (NR3C2, UniProt P08235). Receptor for both mineralocorticoids (MC) such as aldosterone and glucocorticoids (GC) such as corticosterone or cortisol. Binds to mineralocorticoid response elements (MRE) and transactivates target genes. The effect of MC is to increase ion and water transport and thus raise extracellular fluid volume and blood pressure and lower potassium levels
Serine/threonine-protein phosphatase 2B catalytic subunit alpha isoform (PPP3CA, UniProt Q08209), EC 3.1.3.16. Calcium-dependent, calmodulin-stimulated protein phosphatase. Many of the substrates contain a PxIxIT motif. This subunit may have a role in the calmodulin activation of calcineurin. Dephosphorylates DNM1L, HSPB1 and SSH1.